Thymidine kinase (tdk, b1238, UniProt P23331)

Organism: Escherichia coli K-12 MG1655
EC: 2.7.1.21
Location: Cytoplasm (Potential)
General function: Involved in thymidine kinase activity
Specific function: Phosphorylates both thymidine and deoxyuridine

Pathways
Pyrimidine metabolism (PW000942); salvage pathways of pyrimidine deoxyribonucleotides (PW002061)

Reactions
5-Fluorodeoxyuridine + Adenosine triphosphate <=> 5-Fluorodeoxyuridine monophosphate + ADP

Metabolites
5-Thymidylic acid; Adenosine triphosphate; ADP; Deoxyuridine; dUMP; Hydrogen ion; Thymidine

Gene Ontology
Component: cell part; cytoplasm; intracellular part
Function: adenyl nucleotide binding; adenyl ribonucleotide binding; ATP binding; binding; catalytic activity; deoxynucleoside kinase activity; kinase activity; nucleobase, nucleoside, nucleotide kinase activity; nucleoside binding; nucleoside kinase activity; purine nucleoside binding; thymidine kinase activity; transferase activity; transferase activity, transferring phosphorus-containing groups
Process: cellular macromolecule metabolic process; DNA metabolic process; macromolecule metabolic process; metabolic process

References
PMID 2041474, PMID 9278503, PMID 2060797, PMID 7773397, PMID 16738553, PMID 8905232